phosphopantothenate---cysteine ligase (CTP)
KEGG ortholog K21977
Symbol: coaB
EC: 6.3.2.5

[Reactions catalysed]
CTP + D-4'-Phosphopantothenate + L-Cysteine <=> CMP + Diphosphate + (R)-4'-Phosphopantothenoyl-L-cysteine (R04231)

[Pathways]
Pantothenate and CoA biosynthesis (map00770)
Biosynthesis of cofactors (map01240)

[Modules]
Coenzyme A biosynthesis, pantothenate => CoA (M00120)

[Functional classification]
Enzymes > 6. Ligases > 6.3  Forming carbon-nitrogen bonds > 6.3.2  Acid-D-amino-acid ligases (peptide synthases) > 6.3.2.5  phosphopantothenate---cysteine ligase (CTP)

[Cross-references]
COG: COG0452
GO: 0004632

[References]
Yao J et al. Characterization and kinetics of phosphopantothenoylcysteine synthetase from Enterococcus faecalis. Biochemistry 48:2799-806 (2009) doi:10.1021/bi802240w
